Pathway figure: Genetic Control and High Temperature Effects on Starch Biosynthesis and Grain Quality in Rice
Paper: Genetic Control and High Temperature Effects on Starch Biosynthesis and Grain Quality in Rice. Hua Zhang, et al. Front Plant Sci. 2021;12:757997. PMC8718882, F1

Caption: Regulation of amylose synthesis and endosperm development in rice seeds. (A) Wx/GBSSI is finely controlled at multiple levels. OsBP5, OsEBP89, OsbZIP58, OsNF-YB1, OsNF-YC12, and OsbHLH144 are transcriptional factors which could bind to the promoter of Wx gene and regulate its expression. Du1 and Du3 are responsible for alternative splicing of Wx. OsGBP and FLO6 might help the GBSS/Wx protein localized to starch in amylose synthesis. (B) FLO proteins (FLO10, FLO14, FLO18, FLO13, and FLO16 et al.) are involved in mitochondrial morphogenesis and endosperm development through NADH pathway. (C) The PRC2-MADS pathway for early seed development in rice. OsFIE1, OsFIE2, and OsEMF2B are important components of PRC2 complex. OsMADS1, OsMADS6, OsMADS29, OsMADS34, OsMADS78, OsMADS79, OsMADS87, and OsMADS89 are involved in the process of PRC2-mediated early endosperm development.
